Gluconapin (cpd05327) in ModelSEED biochemistry

formula C11H18NO9S2, charge -1, mass 372.0; SMILES C=CCC/C(=N/OS(=O)(=O)[O-])S[C@@H]1O[C@H](CO)[C@@H](O)[C@H](O)[C@H]1O; InChIKey PLYQBXHVYUJNQB-IIPHORNXSA-M

Synonyms: 1-S-[(1Z)-N-(sulfonatooxy)pent-4-enimidoyl]-1-thio-beta-D-glucopyranose; 3-Butenylglucosinolate; 3-butenyl-glucosinolate; 3-butenylglucosinolate; 4-isothiocyanato-1-butene glucosinolate; 4-isothiocyanato-1-butene-glucosinolate; beta-D-glucopyranose, 1-thio-, 1-[N-(sulfooxy)-4-pentenimidate]; but-3-enyl-glucosinolate

KEGG C08415; MetaCyc CPDQT-273; ChEBI 5411

Formed in:
- O2 + Glucoraphanin => H+ + Gluconapin + methanesulfonate (rxn27066, EC 1.14.11.M8)
Consumed in:
- H2O + Gluconapin <=> H+ + alpha-D-Glucose + 3-butenyl-thiohydroximate-O-sulfate (rxn21467, EC 3.2.1.147)
- O2 + Gluconapin + Donor-H2 <=> H2O + Acceptor + 2-hydroxy-3-butenylglucosinolate (rxn27067)
- H2O + Gluconapin <=> D-Glucose + H+ + 3-butenyl-thiohydroximate-O-sulfate (rxn47193)
- O2 + 2 H+ + Gluconapin + Donor-H2 <=> H2O + Sulfur-Acceptors + (R)-2-hydroxy-but3-enyl-glucosinolate (rxn54902)